One subsystem of OptFlux repository model iNL895, a genome-scale metabolic model of Yarrowia lipolytica: 520 reactions and 286 genes (part 3 of 3).
The model file names no subsystems; reactions are grouped by the subsystem or pathway that their identifiers have in BiGG, VMH, KEGG or MetaCyc, so a group may be only a fragment of its pathway.

357. L-proline transport
   L-proline [cytoplasm] <-> L-proline [mitochondrion]
   Evidence: PMID 18846089

358. L-serine transport
   H+ [extracellular] + L-serine [extracellular] <-> H+ [cytoplasm] + L-serine [cytoplasm]
   Genes: YALI0C00451g or YALI0E10219g or YALI0B16522g or YALI0C07678g or YALI0B09537g or YALI0D09295g or YALI0F01254g or YALI0C17237g or YALI0F19866g or YALI0E20713g or YALI0C09889g or YALI0B19338g or YALI0B20064g or YALI0B19492g or YALI0B19800g or YALI0D15422g

359. L-serine transport
   L-serine [cytoplasm] <-> L-serine [endoplasmic reticulum]

360. serine transport
   H+ [cytoplasm] + L-serine [cytoplasm] <-> H+ [mitochondrion] + L-serine [mitochondrion]
   Evidence: PMID 18846089

361. L-sorbitol transport
   L-glucitol [extracellular] <-> L-glucitol [cytoplasm]
   Evidence: PMID 18846089

362. L-sorbose transport
   L-sorbose [extracellular] <-> L-sorbose [cytoplasm]
   Evidence: PMID 18846089

363. L-threonine transport
   H+ [extracellular] + L-threonine [extracellular] <-> H+ [cytoplasm] + L-threonine [cytoplasm]
   Genes: YALI0B16522g or YALI0C00451g or YALI0E10219g or YALI0C07678g or YALI0B09537g or YALI0D09295g or YALI0F01254g or YALI0C17237g or YALI0F19866g or YALI0E20713g or YALI0C09889g or YALI0B19338g or YALI0B20064g or YALI0B19492g or YALI0B19800g or YALI0D15422g

364. threonine transport
   H+ [cytoplasm] + L-threonine [cytoplasm] <-> H+ [mitochondrion] + L-threonine [mitochondrion]
   Evidence: PMID 18846089

365. L-tryptophan transport
   H+ [extracellular] + L-tryptophan [extracellular] <-> H+ [cytoplasm] + L-tryptophan [cytoplasm]
   Genes: YALI0B16522g or YALI0C00451g or YALI0E10219g or YALI0C07678g or YALI0B09537g or YALI0D09295g or YALI0F01254g or YALI0C17237g or YALI0F19866g or YALI0E20713g or YALI0C09889g or YALI0B19338g or YALI0B20064g or YALI0B19492g or YALI0B19800g or YALI0D15422g

366. tryptophan transport
   H+ [cytoplasm] + L-tryptophan [cytoplasm] <-> H+ [mitochondrion] + L-tryptophan [mitochondrion]
   Evidence: PMID 18846089

367. L-tyrosine transport
   H+ [extracellular] + L-tyrosine [extracellular] <-> H+ [cytoplasm] + L-tyrosine [cytoplasm]
   Genes: YALI0B16522g or YALI0C00451g or YALI0E10219g or YALI0C07678g or YALI0B09537g or YALI0D09295g or YALI0F01254g or YALI0C17237g or YALI0F19866g or YALI0E20713g or YALI0C09889g or YALI0B19338g or YALI0B20064g or YALI0B19492g or YALI0B19800g or YALI0D15422g

368. L-tyrosine transport
   L-tyrosine [vacuole] <-> L-tyrosine [cytoplasm]
   Genes: YALI0C03608g

369. L-tyrosine transport
   H+ [vacuole] + L-tyrosine [cytoplasm] -> H+ [cytoplasm] + L-tyrosine [vacuole]
   Genes: YALI0F30063g or YALI0E18095g

370. L-tyrosine transport
   H+ [vacuole] + L-tyrosine [vacuole] -> H+ [cytoplasm] + L-tyrosine [cytoplasm]
   Genes: YALI0E10637g

371. tyrosine transport
   H+ [cytoplasm] + L-tyrosine [cytoplasm] <-> H+ [mitochondrion] + L-tyrosine [mitochondrion]
   Evidence: PMID 18846089

372. tyrosine transport
   H+ [cytoplasm] + L-tyrosine [cytoplasm] <-> H+ [peroxisome] + L-tyrosine [peroxisome]
   Evidence: PMID 18846089

373. L-valine transport
   H+ [extracellular] + L-valine [extracellular] <-> H+ [cytoplasm] + L-valine [cytoplasm]
   Genes: YALI0B16522g or YALI0C00451g or YALI0E10219g or YALI0C07678g or YALI0B09537g or YALI0D09295g or YALI0F01254g or YALI0C17237g or YALI0F19866g or YALI0E20713g or YALI0C09889g or YALI0B19338g or YALI0B20064g or YALI0B19492g or YALI0B19800g or YALI0D15422g

374. valine transport
   H+ [cytoplasm] + L-valine [cytoplasm] <-> H+ [mitochondrion] + L-valine [mitochondrion]
   Evidence: PMID 18846089

375. lanosterol transport
   lanosterol [extracellular] <-> lanosterol [cytoplasm]
   Genes: YALI0E14729g or YALI0F17996g or YALI0D25828g or YALI0B02544g or YALI0C20265g or YALI0B12980g

376. maltose transport
   H+ [extracellular] + maltose [extracellular] -> H+ [cytoplasm] + maltose [cytoplasm]
   Genes: YALI0B00396g or YALI0A14212g

377. mannan transport
   mannan [cytoplasm] <-> mannan [endoplasmic reticulum]
   Evidence: PMID 19321003

378. melibiose transport
   H+ [extracellular] + melibiose [extracellular] -> H+ [cytoplasm] + melibiose [cytoplasm]
   Evidence: PMID 18846089

379. N,N'-diformyldityrosine transport
   N,N'-diformyldityrosine [cytoplasm] -> N,N'-diformyldityrosine [extracellular]
   Genes: YALI0C04477g or YALI0A07447g or YALI0F03751g or YALI0F07062g or YALI0E10483g or YALI0B17776g or YALI0D20834g or YALI0D17974g or YALI0F13981g or YALI0F29711g or YALI0A11605g or YALI0E27159g or YALI0C07722g or YALI0D24651g or YALI0A00528g or YALI0C10670g or YALI0F03795g or YALI0B08448g or YALI0D22000g or YALI0C00847g or YALI0B21142g or YALI0A17534g or YALI0D20064g or YALI0C17105g or YALI0E21241g or YALI0A18920g or YALI0A15576g or YALI0F13739g or YALI0F25597g or YALI0F08063g or YALI0F02959g or YALI0C04499g

380. NAD transport
   NAD [cytoplasm] <-> NAD [mitochondrion]
   Genes: YALI0E16478g

381. NAD transport
   dAMP [cytoplasm] + NAD [cytoplasm] <-> dAMP [mitochondrion] + NAD [mitochondrion]
   Genes: YALI0E16478g

382. NAD transport
   AMP [cytoplasm] + NAD [cytoplasm] <-> AMP [mitochondrion] + NAD [mitochondrion]
   Genes: YALI0E16478g

383. NAD transport
   dGMP [cytoplasm] + NAD [cytoplasm] <-> dGMP [mitochondrion] + NAD [mitochondrion]
   Genes: YALI0E16478g

384. NAD transport
   deamido-NAD(+) [cytoplasm] + NAD [cytoplasm] <-> deamido-NAD(+) [mitochondrion] + NAD [mitochondrion]
   Genes: YALI0E16478g

385. NAD transport
   NAD [nucleus] <-> NAD [cytoplasm]
   Evidence: PMID 18846089

386. NAD transport
   NAD [cytoplasm] <-> NAD [endoplasmic reticulum]

387. NADH transport
   NADH [cytoplasm] <-> NADH [endoplasmic reticulum]

388. NADP transport
   NADP(+) [cytoplasm] <-> NADP(+) [extracellular]
   Evidence: PMID 18846089

389. NADP(+) transport
   NADP(+) [cytoplasm] <-> NADP(+) [endoplasmic reticulum]

390. NADPH transport
   NADPH [cytoplasm] <-> NADPH [endoplasmic reticulum]

391. NH3 transport
   ammonium [cytoplasm] <-> ammonium [mitochondrion]
   Evidence: PMID 18846089

392. nicotinamide diffusion
   nicotinamide [cytoplasm] <-> nicotinamide [nucleus]

393. nicotinate transport
   nicotinate [extracellular] <-> nicotinate [cytoplasm]
   Genes: YALI0F21109g or YALI0E27247g or YALI0F19536g or YALI0C08569g or YALI0D10043g or YALI0F28193g or YALI0E20273g or YALI0D12100g or YALI0C02783g or YALI0E20471g or YALI0F05984g or YALI0F28369g

394. NMN transport
   H+ [extracellular] + NMN [extracellular] -> H+ [cytoplasm] + NMN [cytoplasm]
   Evidence: PMID 18846089

395. NMN transport
   H+ [cytoplasm] + NMN [cytoplasm] <-> H+ [mitochondrion] + NMN [mitochondrion]
   Evidence: PMID 19321003

396. NMN transport
   H+ [cytoplasm] + NMN [cytoplasm] <-> H+ [nucleus] + NMN [nucleus]

397. NMN transport
   H+ [cytoplasm] + NMN [cytoplasm] <-> H+ [peroxisome] + NMN [peroxisome]
   Evidence: PMID 18846089

398. O2 transport
   oxygen [cytoplasm] <-> oxygen [endoplasmic reticulum]
   Evidence: PMID 18846089

399. O2 transport
   oxygen [cytoplasm] <-> oxygen [mitochondrion]
   Evidence: PMID 18846089

400. O2 transport
   oxygen [extracellular] <-> oxygen [cytoplasm]
   Evidence: PMID 18846089

401. O2 transport
   oxygen [cytoplasm] <-> oxygen [peroxisome]

402. octadecanoate (n-C18:0) transport
   stearate [extracellular] -> stearate [cytoplasm]
   Evidence: PMID 18846089

403. octadecanoate (n-C18:0) transport
   stearate [cytoplasm] <-> stearate [peroxisome]
   Genes: YALI0A06655g

404. octadecenoate (n-C18:1) transport
   oleate [extracellular] -> oleate [cytoplasm]
   Evidence: PMID 18846089

405. octadecynoate (n-C18:2) transport
   linoleic acid [extracellular] -> linoleic acid [cytoplasm]
   Evidence: PMID 18846089

406. ornithine transport
   H+ [cytoplasm] + ornithine [mitochondrion] <-> H+ [mitochondrion] + ornithine [cytoplasm]
   Genes: YALI0D06798g

407. orntithine transport
   H+ [extracellular] + ornithine [extracellular] <-> H+ [cytoplasm] + ornithine [cytoplasm]
   Genes: YALI0B16522g or YALI0C00451g or YALI0E10219g or YALI0C07678g or YALI0B09537g or YALI0D09295g or YALI0F01254g or YALI0C17237g or YALI0F19866g or YALI0E20713g or YALI0C09889g or YALI0B19338g or YALI0B20064g or YALI0B19492g or YALI0B19800g or YALI0D15422g

408. oxaloacetate transport
   oxaloacetate(2-) [cytoplasm] <-> oxaloacetate(2-) [extracellular]
   Evidence: PMID 18846089

409. oxaloacetate transport
   H+ [cytoplasm] + oxaloacetate(2-) [cytoplasm] <-> H+ [mitochondrion] + oxaloacetate(2-) [mitochondrion]
   Genes: YALI0E04048g

410. oxidized glutathione uniport
   glutathione disulfide [extracellular] -> glutathione disulfide [cytoplasm]
   Evidence: PMID 18846089

411. oxidized thioredoxin transport
   YLR043C disulphide [cytoplasm] <-> YLR043C disulphide [peroxisome]
   Evidence: PMID 18846089

412. palmitoyl-CoA transport
   palmitoyl-CoA [cytoplasm] <-> palmitoyl-CoA [endoplasmic reticulum]

413. palmitoylated protein insertion
   palmitoylated protein [cytoplasm] <-> palmitoylated protein [cell envelope]
   Evidence: PMID 12370247

414. panthetheine 4'-phosphate transport
   pantetheine 4'-phosphate [cytoplasm] <-> pantetheine 4'-phosphate [mitochondrion]
   Evidence: PMID 18846089

415. pantothenate transport
   (R)-pantoate [cytoplasm] <-> (R)-pantoate [mitochondrion]
   Evidence: PMID 18846089

416. pantothenate transport
   (R)-pantothenate [extracellular] + H+ [extracellular] <-> (R)-pantothenate [cytoplasm] + H+ [cytoplasm]
   Genes: YALI0F06842g

417. PAP uniport
   adenosine 3',5'-bismonophosphate [extracellular] <-> adenosine 3',5'-bismonophosphate [cytoplasm]
   Evidence: PMID 18846089

418. adenosine 3',5'-bisphosphate transport
   adenosine 3',5'-bismonophosphate [cytoplasm] <-> adenosine 3',5'-bismonophosphate [mitochondrion]
   Evidence: PMID 18846089

419. pentaprenyl diphosphate transport
   pentaprenyl diphosphate [cytoplasm] <-> pentaprenyl diphosphate [mitochondrion]
   Evidence: PMID 11583838

420. phenethyl acetate transport
   phenethyl acetate [cytoplasm] -> phenethyl acetate [extracellular]
   Evidence: PMID 10653746

421. phenylacetaldehyde transport
   phenylacetaldehyde [cytoplasm] <-> phenylacetaldehyde [extracellular]
   Evidence: PMID 18846089

422. phenylacetaldehyde transport
   phenylacetaldehyde [cytoplasm] <-> phenylacetaldehyde [mitochondrion]
   Evidence: PMID 18846089

423. phosphate transport
   H+ [cytoplasm] + phosphate [cytoplasm] <-> H+ [nucleus] + phosphate [nucleus]
   Evidence: PMID 19321003

424. phosphate transport
   H+ [cytoplasm] + phosphate [cytoplasm] <-> H+ [peroxisome] + phosphate [peroxisome]
   Evidence: PMID 18846089

425. phosphate transport
   H+ [extracellular] + phosphate [extracellular] <-> H+ [cytoplasm] + phosphate [cytoplasm]
   Genes: YALI0E23859g or YALI0E31064g or YALI0D08382g or YALI0A15125g or YALI0A21307g

426. phosphate transport
   H+ [cytoplasm] + phosphate [cytoplasm] <-> H+ [mitochondrion] + phosphate [mitochondrion]
   Genes: YALI0F14223g or YALI0C05753g

427. phosphate transport
   H+ [cytoplasm] + phosphate [cytoplasm] <-> H+ [vacuole] + phosphate [vacuole]
   Evidence: PMID 18846089

428. phosphatidylethanolamine transport
   phosphatidylethanolamine [cytoplasm] <-> phosphatidylethanolamine [mitochondrion]
   Evidence: PMID 19321003

429. phosphatidylethanolamine vacuolar transport
   phosphatidylethanolamine [cytoplasm] <-> phosphatidylethanolamine [vacuole]
   Evidence: PMID 19321003

430. phospholipid translocation
   phospholipid [extracellular] <-> phospholipid [cytoplasm]
   Genes: YALI0F02475g

431. potassium transport
   H+ [extracellular] + potassium [extracellular] <-> H+ [cytoplasm] + potassium [cytoplasm]
   Genes: YALI0B17864g

432. protoporphyrinogen IX transport
   protoporphyrinogen [cytoplasm] <-> protoporphyrinogen [mitochondrion]
   Evidence: PMID 18846089

433. PRPP transport
   PRPP [cytoplasm] <-> PRPP [mitochondrion]
   Evidence: PMID 18846089

434. pyridoxine symport
   H+ [extracellular] + pyridoxine [extracellular] <-> H+ [cytoplasm] + pyridoxine [cytoplasm]
   Genes: YALI0D07392g

435. pyruvate transport
   H+ [extracellular] + pyruvate [extracellular] -> H+ [cytoplasm] + pyruvate [cytoplasm]
   Genes: YALI0C21406g or YALI0B19470g or YALI0C15488g or YALI0D24607g or YALI0E32901g or YALI0D20108g

436. quinolinate transport
   quinolinate(2-) [cytoplasm] <-> quinolinate(2-) [mitochondrion]
   Evidence: PMID 18846089

437. reduced thioredoxin transport
   TRX1 [cytoplasm] <-> TRX1 [peroxisome]
   Genes: YALI0F01496g or YALI0E23540g
   Evidence: PMID 18846089

438. riboflavin transport
   H+ [extracellular] + riboflavin [extracellular] -> H+ [cytoplasm] + riboflavin [cytoplasm]
   Evidence: PMID 18846089

439. riboflavin transport
   riboflavin [cytoplasm] <-> riboflavin [mitochondrion]
   Evidence: PMID 18846089

440. ribose transporter
   D-ribose [extracellular] + H+ [extracellular] -> D-ribose [cytoplasm] + H+ [cytoplasm]
   Evidence: PMID 18846089

441. S-adenosyl-L-homocysteine transport
   S-adenosyl-L-homocysteine [cytoplasm] <-> S-adenosyl-L-homocysteine [mitochondrion]
   Evidence: PMID 18846089

442. S-adenosyl-L-methionine transport
   H+ [extracellular] + S-adenosyl-L-methionine [extracellular] -> H+ [cytoplasm] + S-adenosyl-L-methionine [cytoplasm]
   Genes: YALI0B16522g or YALI0C00451g or YALI0E10219g or YALI0C07678g or YALI0B09537g or YALI0D09295g or YALI0F01254g or YALI0C17237g or YALI0F19866g or YALI0E20713g or YALI0C09889g or YALI0B19338g or YALI0B20064g or YALI0B19492g or YALI0B19800g or YALI0D15422g

443. S-adenosyl-L-methionine transport
   S-adenosyl-L-methionine [cytoplasm] <-> S-adenosyl-L-methionine [mitochondrion]
   Genes: YALI0C19195g

444. S-methylmethionine permease
   H+ [extracellular] + S-methyl-L-methionine [extracellular] -> H+ [cytoplasm] + S-methyl-L-methionine [cytoplasm]
   Genes: YALI0B16522g or YALI0C00451g or YALI0E10219g or YALI0C07678g or YALI0B09537g or YALI0D09295g or YALI0F01254g or YALI0C17237g or YALI0F19866g or YALI0E20713g or YALI0C09889g or YALI0B19338g or YALI0B20064g or YALI0B19492g or YALI0B19800g or YALI0D15422g

445. sn-glycerol 3-phosphate transport
   glycerol 3-phosphate [cytoplasm] <-> glycerol 3-phosphate [endoplasmic reticulum]

446. sodium proton antiporter
   H+ [extracellular] + sodium [cytoplasm] <-> H+ [cytoplasm] + sodium [extracellular]
   Genes: YALI0C00759g

447. squalene transport
   squalene [cytoplasm] <-> squalene [endoplasmic reticulum]
   Evidence: PMID 18846089

448. squalene-2,3-epoxide transport
   (S)-2,3-epoxysqualene [endoplasmic reticulum] <-> (S)-2,3-epoxysqualene [cytoplasm]
   Evidence: PMID 18846089

449. succinate transport
   H+ [extracellular] + succinate [extracellular] <-> H+ [cytoplasm] + succinate [cytoplasm]
   Evidence: PMID 18846089

450. succinate transport
   phosphate [mitochondrion] + succinate [cytoplasm] -> phosphate [cytoplasm] + succinate [mitochondrion]
   Genes: YALI0B03344g

451. succinate-fumarate transport
   fumarate [mitochondrion] + succinate [cytoplasm] -> fumarate [cytoplasm] + succinate [mitochondrion]
   Genes: YALI0E34672g

452. sucrose transport
   H+ [extracellular] + sucrose [extracellular] -> H+ [cytoplasm] + sucrose [cytoplasm]
   Evidence: PMID 19321003

453. sulfate uniport
   sulphate [extracellular] -> sulphate [cytoplasm]
   Genes: YALI0B17930g

454. sulfite transport
   sulphite [cytoplasm] -> sulphite [extracellular]
   Genes: YALI0E24167g

455. taurine transport
   taurine [cytoplasm] <-> taurine [extracellular]
   Evidence: PMID 8293962

456. tetracosanoyl-CoA transport
   tetracosanoyl-CoA [cytoplasm] <-> tetracosanoyl-CoA [endoplasmic reticulum]

457. thiamine diphosphate transport
   thiamine(1+) diphosphate(1-) [cytoplasm] -> thiamine(1+) diphosphate(1-) [mitochondrion]
   Genes: YALI0F20262g

458. thiamine transport
   H+ [extracellular] + thiamine(1+) [extracellular] -> H+ [cytoplasm] + thiamine(1+) [cytoplasm]
   Genes: YALI0D19756g

459. thymidine transport
   H+ [extracellular] + thymidine [extracellular] -> H+ [cytoplasm] + thymidine [cytoplasm]
   Evidence: PMID 18846089

460. thymine transport
   H+ [extracellular] + thymine [cytoplasm] <-> H+ [cytoplasm] + thymine [extracellular]
   Evidence: PMID 18846089

461. trans-4-hydroxy-L-proline transport
   trans-4-hydroxy-L-proline [cytoplasm] <-> trans-4-hydroxy-L-proline [mitochondrion]
   Evidence: PMID 18846089

462. trehalose transporter
   alpha,alpha-trehalose [extracellular] + H+ [extracellular] -> alpha,alpha-trehalose [cytoplasm] + H+ [cytoplasm]
   Evidence: PMID 18846089

463. trehalose vacuolar transport
   alpha,alpha-trehalose [cytoplasm] + H+ [cytoplasm] <-> alpha,alpha-trehalose [vacuole] + H+ [vacuole]
   Evidence: PMID 18846089

464. tryptophol transport
   tryptophol [cytoplasm] <-> tryptophol [extracellular]
   Evidence: PMID 18846089

465. tryptophol transport
   tryptophol [cytoplasm] <-> tryptophol [mitochondrion]
   Evidence: PMID 18846089

466. UDPgalactose transport
   UDP-D-galactose [cytoplasm] -> UDP-D-galactose [Golgi]
   Genes: YALI0E22957g

467. uracil transport
   H+ [extracellular] + uracil [extracellular] -> H+ [cytoplasm] + uracil [cytoplasm]
   Genes: YALI0D05621g

468. urea transport
   2 H+ [extracellular] + urea [extracellular] <-> 2 H+ [cytoplasm] + urea [cytoplasm]
   Genes: YALI0C15807g or YALI0B04202g

469. uridine transport
   H+ [extracellular] + uridine [extracellular] -> H+ [cytoplasm] + uridine [cytoplasm]
   Genes: YALI0D05621g

470. UTP transport
   UTP [cytoplasm] <-> UTP [mitochondrion]
   Genes: YALI0F05500g

471. xanthine transport
   9H-xanthine [extracellular] <-> 9H-xanthine [cytoplasm]
   Evidence: PMID 18846089

472. xanthosine transport
   H+ [extracellular] + xanthosine [extracellular] -> H+ [cytoplasm] + xanthosine [cytoplasm]
   Evidence: PMID 18846089

473. xylitol transport
   xylitol [extracellular] <-> xylitol [cytoplasm]
   Evidence: PMID 18846089

474. zymosterol transport
   zymosterol [extracellular] <-> zymosterol [cell envelope]
   Genes: YALI0E14729g or YALI0F17996g or YALI0D25828g or YALI0B02544g or YALI0C20265g or YALI0B12980g

475. zymosterol transport
   zymosterol [cell envelope] <-> zymosterol [cytoplasm]

476. zymosterol transport
   zymosterol [cytoplasm] <-> zymosterol [endoplasmic reticulum]
   Evidence: PMID 17434796

477. spermine transport
   H+ [cytoplasm] + spermine [extracellular] <-> H+ [extracellular] + spermine [cytoplasm]
   Genes: YALI0A07447g or YALI0F03751g or YALI0C04477g or YALI0F07062g or YALI0E10483g or YALI0B17776g or YALI0D20834g or YALI0D17974g or YALI0F13981g or YALI0F29711g or YALI0A11605g or YALI0E27159g or YALI0C07722g or YALI0D24651g or YALI0A00528g or YALI0C10670g or YALI0F03795g or YALI0B08448g or YALI0D22000g or YALI0C00847g or YALI0B21142g or YALI0A17534g or YALI0D20064g or YALI0C17105g or YALI0E21241g or YALI0A18920g or YALI0A15576g or YALI0F13739g or YALI0F25597g or YALI0F08063g or YALI0F02959g or YALI0C04499g

478. spermine transport
   H+ [vacuole] + spermine [cytoplasm] <-> H+ [cytoplasm] + spermine [vacuole]
   Genes: YALI0A07447g or YALI0F03751g or YALI0C04477g or YALI0F07062g or YALI0E10483g or YALI0B17776g or YALI0D20834g or YALI0D17974g or YALI0F13981g or YALI0F29711g or YALI0A11605g or YALI0E27159g or YALI0C07722g or YALI0D24651g or YALI0A00528g or YALI0C10670g or YALI0F03795g or YALI0B08448g or YALI0D22000g or YALI0C00847g or YALI0B21142g or YALI0A17534g or YALI0D20064g or YALI0C17105g or YALI0E21241g or YALI0A18920g or YALI0A15576g or YALI0F13739g or YALI0F25597g or YALI0F08063g or YALI0F02959g or YALI0C04499g

479. H+ exchange
   H+ [boundary] <-> H+ [extracellular]

480. water exchange
   H2O [boundary] <-> H2O [extracellular]

481. V-ATPase, Golgi
   ATP [Golgi] + 2 H+ [Golgi] + H2O [Golgi] -> ADP [Golgi] + 3 H+ [cytoplasm] + phosphate [Golgi]
   Genes: YALI0A11143g and YALI0E11355g and YALI0D00583g and YALI0E08617g and YALI0A09900g and YALI0F15631g and YALI0E16192g and YALI0F24475g and YALI0F16181g and YALI0E31471g and YALI0E27346g and (YALI0E09933g or YALI0F31119g) and YALI0F09405g

482. V-ATPase, vacuole
   ATP [vacuole] + 2 H+ [vacuole] + H2O [vacuole] -> ADP [vacuole] + 3 H+ [cytoplasm] + phosphate [vacuole]
   Genes: YALI0A11143g and YALI0E11355g and YALI0D00583g and YALI0E08617g and YALI0A09900g and YALI0F15631g and YALI0E16192g and YALI0F24475g and YALI0F16181g and YALI0E31471g and YALI0E27346g and (YALI0E09933g or YALI0F31119g) and YALI0F09405g

483. 5-formyltetrahydrofolic acid transport
   5-formyltetrahydrofolic acid [extracellular] <-> 5-formyltetrahydrofolic acid [cytoplasm]
   Evidence: PMID 8573145

484. folic acid transport
   folic acid [extracellular] <-> folic acid [cytoplasm]
   Evidence: PMID 15215118

485. (R)-mevalonate transport
   (R)-mevalonate [extracellular] <-> (R)-mevalonate [cytoplasm]
   Evidence: PMID 15215118

486. glucose transport
   D-glucose [extracellular] <-> D-glucose [cytoplasm]
   Genes: YALI0D01111g or YALI0D18876g or YALI0D00132g or YALI0B01342g or YALI0E23287g or YALI0B00396g or YALI0A01958g or YALI0A08998g or YALI0F23903g or YALI0C16522g or YALI0C06424g or YALI0D00363g or YALI0F06776g or YALI0F19184g or YALI0E20427g or YALI0A14212g or YALI0F25553g or YALI0C04730g or YALI0F18084g or YALI0B06391g or YALI0B21230g or YALI0C08943g or YALI0B17138g

487. glucose transport
   D-glucose [cytoplasm] <-> D-glucose [vacuole]
   Evidence: PMID 18846089

488. decane transport
   decane [extracellular] <-> decane [cytoplasm]

489. hexadecane transport
   hexadecane [extracellular] <-> hexadecane [cytoplasm]

490. 1-acylglycerophosphocholine transport
   1-acylglycerophosphocholine [mitochondrion] <-> 1-acylglycerophosphocholine [cytoplasm]

491. butyrate transport
   butyrate [extracellular] <-> butyrate [cytoplasm]

492. butyrate perox. transport
   butyrate [cytoplasm] <-> butyrate [peroxisome]
   Genes: YALI0C04092g

493. 1-phosphatidylinositol-3-phosphate 5-kinase
   1-phosphatidyl-1D-myo-inositol 3-phosphate [cell envelope] + ATP [cytoplasm] -> 1-phosphatidyl-1D-myo-inositol 3,5-bisphosphate [cell envelope] + ADP [cytoplasm]
   Genes: YALI0E29161g

494. polyphosphatidylinositol phosphatase
   1-phosphatidyl-1D-myo-inositol 3,5-bisphosphate [cell envelope] + H2O [cytoplasm] <-> 1-phosphatidyl-1D-myo-inositol 3-phosphate [cell envelope] + 2 H+ [cell envelope] + phosphate [cytoplasm]
   Genes: YALI0D06413g

495. deoxyhypusine synthase, cytosolic/mitochondrial
   spermidine [cytoplasm] + ubiquinone-6 [mitochondrion] + H2O [cytoplasm] -> 4-aminobutanal [cytoplasm] + trimethylenediamine [cytoplasm] + ubiquinol-6 [mitochondrion]
   Genes: YALI0B00726g

496. 4-aminobutanal transport
   4-aminobutanal [cytoplasm] <-> 4-aminobutanal [mitochondrion]
   Evidence: PMID 18846089

497. OSH1 cytoplasm to plasma membrane
   SWH1:oxysterol [cytoplasm] <-> oxysterol [cell envelope] + SWH1 [cytoplasm]
   Genes: YALI0F16940g
   Evidence: PMID 17434796

498. OSH2 cytoplasm to plasma membrane
   OSH2:oxysterol [cytoplasm] <-> oxysterol [cell envelope] + OSH2 [cytoplasm]
   Genes: YALI0F16940g
   Evidence: PMID 17434796

499. OSH3 cytoplasm to plasma membrane
   OSH3:oxysterol [cytoplasm] <-> oxysterol [cell envelope] + OSH3 [cytoplasm]
   Genes: YALI0E22781g
   Evidence: PMID 17434796

500. OSH5 cytoplasm to plasma membrane
   KES1:oxysterol [cytoplasm] <-> oxysterol [cell envelope] + KES1 [cytoplasm]
   Genes: YALI0C11693g
   Evidence: PMID 17434796

501. OSH4 endoplasmic reticulum to cytoplasm
   oxysterol [endoplasmic reticulum] + KES1 [cytoplasm] <-> KES1:oxysterol [cytoplasm]
   Genes: YALI0C11693g
   Evidence: PMID 17434796

502. OSH3 endoplasmic reticulum to cytoplasm
   oxysterol [endoplasmic reticulum] + OSH3 [cytoplasm] <-> OSH3:oxysterol [cytoplasm]
   Genes: YALI0E22781g
   Evidence: PMID 17434796

503. OSH2 endoplasmic reticulum to cytoplasm
   oxysterol [endoplasmic reticulum] + OSH2 [cytoplasm] <-> OSH2:oxysterol [cytoplasm]
   Genes: YALI0F16940g
   Evidence: PMID 17434796

504. OSH1 endoplasmic reticulum to cytoplasm
   oxysterol [endoplasmic reticulum] + SWH1 [cytoplasm] <-> SWH1:oxysterol [cytoplasm]
   Genes: YALI0F16940g
   Evidence: PMID 17434796

505. DNF1 flippase
   phosphatidyl-L-serine [cytoplasm] <-> phosphatidyl-L-serine [cell envelope]
   Genes: YALI0C00495g

506. DNF3 flippase
   phosphatidyl-L-serine [Golgi] <-> phosphatidyl-L-serine [cytoplasm]
   Genes: YALI0E04169g

507. phosphatidyl-L-serine transport
   phosphatidyl-L-serine [cytoplasm] <-> phosphatidyl-L-serine [Golgi]
   Evidence: PMID 19321003

508. phosphatidyl-L-serine transport
   phosphatidyl-L-serine [cytoplasm] <-> phosphatidyl-L-serine [mitochondrion]
   Evidence: PMID 19321003

509. phosphatidyl-L-serine transport
   phosphatidyl-L-serine [cytoplasm] <-> phosphatidyl-L-serine [vacuole]
   Evidence: PMID 19321003

510. glycerol transport via channel
   glycerol [cytoplasm] <-> glycerol [extracellular]
   Genes: YALI0F00462g

511. glycerol transport
   glycerol [extracellular] + H+ [extracellular] <-> glycerol [cytoplasm] + H+ [cytoplasm]
   Genes: YALI0A08998g or YALI0D01111g or YALI0C04730g or YALI0F25553g or YALI0B17138g or YALI0C16522g

512. putrescine excretion
   putrescine [cytoplasm] -> putrescine [extracellular]
   Genes: YALI0F01078g or YALI0A19558g or YALI0E07205g or YALI0D17688g or YALI0A03135g or YALI0D00495g or YALI0E18139g or YALI0A07579g

513. putrescine transport
   H+ [cytoplasm] + putrescine [extracellular] <-> H+ [extracellular] + putrescine [cytoplasm]
   Genes: YALI0A07447g or YALI0F03751g or YALI0C04477g or YALI0F07062g or YALI0E10483g or YALI0B17776g or YALI0D20834g or YALI0D17974g or YALI0F13981g or YALI0F29711g or YALI0A11605g or YALI0E27159g or YALI0C07722g or YALI0D24651g or YALI0A00528g or YALI0C10670g or YALI0F03795g or YALI0B08448g or YALI0D22000g or YALI0C00847g or YALI0B21142g or YALI0A17534g or YALI0D20064g or YALI0C17105g or YALI0E21241g or YALI0A18920g or YALI0A15576g or YALI0F13739g or YALI0F25597g or YALI0F08063g or YALI0F02959g or YALI0C04499g

514. putrescine transport
   H+ [vacuole] + putrescine [cytoplasm] <-> H+ [cytoplasm] + putrescine [vacuole]
   Genes: YALI0A07447g or YALI0F03751g or YALI0C04477g or YALI0F07062g or YALI0E10483g or YALI0B17776g or YALI0D20834g or YALI0D17974g or YALI0F13981g or YALI0F29711g or YALI0A11605g or YALI0E27159g or YALI0C07722g or YALI0D24651g or YALI0A00528g or YALI0C10670g or YALI0F03795g or YALI0B08448g or YALI0D22000g or YALI0C00847g or YALI0B21142g or YALI0A17534g or YALI0D20064g or YALI0C17105g or YALI0E21241g or YALI0A18920g or YALI0A15576g or YALI0F13739g or YALI0F25597g or YALI0F08063g or YALI0F02959g or YALI0C04499g

515. spermidine excretion
   spermidine [cytoplasm] -> spermidine [extracellular]
   Genes: YALI0F01078g or YALI0A19558g or YALI0E07205g or YALI0D17688g or YALI0A03135g or YALI0D00495g or YALI0E18139g or YALI0A07579g

516. spermidine transport
   H+ [cytoplasm] + spermidine [extracellular] <-> H+ [extracellular] + spermidine [cytoplasm]
   Genes: YALI0A07447g or YALI0F03751g or YALI0C15807g or YALI0B04202g or YALI0E10219g or YALI0C00451g or YALI0C07678g or YALI0B09537g or YALI0D09295g or YALI0F01254g or YALI0E20713g or YALI0B19338g or YALI0B20064g or YALI0D15422g or YALI0B16522g or YALI0B19492g or YALI0F19866g or YALI0C09889g or YALI0B19800g or YALI0C17237g or YALI0C04477g or YALI0F07062g or YALI0E10483g or YALI0B17776g or YALI0D20834g or YALI0D17974g or YALI0F13981g or YALI0F29711g or YALI0A11605g or YALI0E27159g or YALI0C07722g or YALI0D24651g or YALI0A00528g or YALI0C10670g or YALI0F03795g or YALI0B08448g or YALI0D22000g or YALI0C00847g or YALI0B21142g or YALI0A17534g or YALI0D20064g or YALI0C17105g or YALI0E21241g or YALI0A18920g or YALI0A15576g or YALI0F13739g or YALI0F25597g or YALI0F08063g or YALI0F02959g or YALI0C04499g

517. spermidine transport
   H+ [vacuole] + spermidine [cytoplasm] <-> H+ [cytoplasm] + spermidine [vacuole]
   Genes: YALI0A07447g or YALI0F03751g or YALI0C04477g or YALI0F07062g or YALI0E10483g or YALI0B17776g or YALI0D20834g or YALI0D17974g or YALI0F13981g or YALI0F29711g or YALI0A11605g or YALI0E27159g or YALI0C07722g or YALI0D24651g or YALI0A00528g or YALI0C10670g or YALI0F03795g or YALI0B08448g or YALI0D22000g or YALI0C00847g or YALI0B21142g or YALI0A17534g or YALI0D20064g or YALI0C17105g or YALI0E21241g or YALI0A18920g or YALI0A15576g or YALI0F13739g or YALI0F25597g or YALI0F08063g or YALI0F02959g or YALI0C04499g

518. UMP transport
   UMP [cytoplasm] <-> UMP [nucleus]
   Evidence: PMID 18846089

519. UMP transport
   UMP [cytoplasm] <-> UMP [mitochondrion]
   Genes: YALI0F05500g

520. UTP/UMP antiport
   2 H+ [cytoplasm] + UMP [mitochondrion] + UTP [cytoplasm] -> 2 H+ [mitochondrion] + UMP [cytoplasm] + UTP [mitochondrion]
   Genes: YALI0F05500g

Subsystem: Transport